Dexamethasone (part 1 of 23)
Mus musculus, Comparative Toxicogenomics Database, MeSH D003907

Dexamethasone results in increased expression of mRNA:
- Abcb1b, Ace, Actg2, Actn1, Actn2, Adamts1, Adarb1, Adh1, Adm, Aff1, Agfg2, Aif1l, Ak2, Alox5ap, Alpk2, Ampd3, Amy1, Amy2a5, Angptl7, Ank3, Anxa4, Apobec1, Arid5b, Art1, Art3, Art5, Asb2, Asph, Atosa, Bbc3, Bcat2, Bcl2l1, Best1, Bmper, C1qtnf5, Card14, Cblb, Ccn1, Ccn2, Cdca7l, Chd7, Chst15, Cish, Clec2d, Cmklr2, Col12a1, Col4a1, Col4a2, Cp, Cst3, Ctrb1, Cyb561, Cyb5a, Cyp2d22, Cyp2f2, Dcbld2, Ddb1, Ddc, Deptor, Dhrs7c, Diras2, Dlk2, Dok1, Dpep1, Dtna, Dtnb, Dtx4, Dusp1, Dusp2, Edn1, Egfbp2, Ehd3, Eif4ebp2, Elmo1, Enpp2, Eppk1, Errfi1, Etfbkmt, F7, Fam110c, Fam180a, Fbln1, Fbxl13, Fgf10, Fkbp5, Fmo1, Fmo3, Foxc1, Foxo3, Foxp1, Foxq1, Foxred2, Fzd5, Galm, Galnt15, Gcnt2, Gdpd1, Ggta1, Gjd4, Glrx, Glul, Gmds, Gnao1, Golga2, Gpr176, Grb10, Greb1, Gsn, Gypc, H6pd, Hhat, Hnrnpll, Hp, Hpgd, Hs3st3a1, Hspb7, Ifi30, Igf2, Igsf3, Igtp, Il1rl1, Il6ra, Irf2, Irs2, Ism1, Itga10, Itga5, Itgb1bp2, Itgbl1, Kank1, Kcnab1, Kcnf1, Kcnj12, Kcnk5, Kctd10, Klf13, Klf9, Klk1b21, Klk1b26, Klk1b27, Klk1b4, Kng1, Kng2, Lamc1, Larp6, Lbp, Ldb3, Limd1, Limk2, Lims2 (PMID 22733784)
- Lrrc26, Lrrc8a, Lrriq4, Ltbp4, Ly6e, Map3k6, Mapk14, Masp1, Mcf2l, Mertk, Mgat4b, Mgp, Mgst3, Mknk2, Mocs1, Mrgprf, Mt2, Mtor, Mxd4, Mybpc1, Myf6, Myh4, Mylk2, Ndrg2, Net1, Nfil3, Nhsl3, Nox4, Npy1r, Nrap, Nrbp2, Nrn1, Nt5e, Nup210, Omd, Orm1, Orm2, Pak3, Pcnt, Pdgfra, Pdk4, Pdp1, Per1, Per2, Pik3ip1, Pik3r1, Pknox2, Pkp1, Pld1, Plekhf1, Plin4, Pnpla2, Ppl, Npy4r, Preb, Prelp, Prg4, Prkar2b, Prl2c3, Prr15l, Ptprd, Pttg1ip, Rab3d, Rasa3, Rasl11b, Rasl12, Rassf4, Rgcc, Rgs16, Rgs17, Rgs2, Rhoj, Rilpl1, Rnase2a, Rrm2, Rrp1b, S100a8, Saa3, Samhd1, Scara5, Selenop, Serpina3m, Serpina3n, Sesn1, Sik1, Sipa1l1, Slamf1, Slc10a6, Slc12a2, Slc15a4, Slc25a30, Slc43a1, Slc44a1, Slco3a1, Slco4a1, Smpd2, Snta1, Socs2, Sorbs1, Sox5, Sphk1, Spsb1, Strip2, Sult1a1, Syt12, Sytl1, Tbl1xr1, Tcf23, Tef, Tekt5, Tent5b, Tgfbr3, Thbs2, Tjap1, Tm6sf1, Tmc6, Tmem38b, Tprn, Trim26, Trnp1, Trp53inp1, Ttn, Txnip, Ugt1a6b, Ugt1a7c, Usp2, Usp54, Vav2, Vcan, Vegfd, Vldlr, Wt1, Xdh, Zbtb7a, Zc3h3, Zdhhc14, Zfp281, Zfp36, Zhx3, Znrf1 (PMID 22733784)
- Acox1, Acp5, Alcam, Aldh2, Apoe, B2m, Bcl2, Bcl2a1a, Bcl2a1b, Bcl2l2, Blnk, Bnip3, Bok, C1qa, C3, Capn2, Casp1, Casp4, Ccl11, Ccl12, Ccl17, Ccl19, Ccl2, Ccl21b, Ccl5, Ccl6, Ccl8, Ccl9, Ccnd1, Ccnd2, Ccr7, Cd151, Cd22, Cd274, Cd36, Scarb1, Cd38, Cd40, Cd52, Cd53, Cd68, Cd7, Cd72, Cd74, Cd81, Cd83, Cd93, Cdkn1a, Cdkn1c, Cebpb, Cfb, Comt, Csf1, Csf1r, Ctla2a, Ctsd, Cx3cl1, Cxcl10, Cxcl12, Cxcl9, Cxcr6, Cyp1b1, Cyp2e1, Ei24, Erbb3, Evi2a, Fcer1g, Fcgr2b, Fcgr3, Fcgrt, Gem, Gpx1, Gpx3, Gstm1, Gstm5, H2-Aa, H2-Ab1, H2-DMa, H2-DMb1, H2-DMb2, H2-Ea, H2-Eb1, H2-K1, H2-M3, H2-Oa, H2-Q6, Hck, Icam1, Ifi204, Il10ra, Il10rb, Il11ra1, Il13ra1, Il15, Il15ra, Il18, Il1b, Il1r2, Il2ra, Il2rb, Il6st, Il7, Il7r, Irf1, Itgae, Itgax, Itgb5, Itgb7, Jchain, Jun, Junb, Kitl, Klf2, Klf4, Klf5, Klra3, Klrd1, Pirb, Ltb, Ltbr, Ly6a, Ly6c1, Lyz2, Map2k1, Mdk, Mmp9, Mt1, Nampt, Nqo1, Pdgfa, Pdgfc, Pf4, Plau, Ptgs1, Relb, Stat1, Tgfbr1, Tgfbr2, Tnfrsf1a, Tnfsf13b, Trim25, Tsc22d1, Tyrobp, Ubc, Ugt1a1, Vcam1, Vim, Xcl1 (PMID 21041162)
- Ahsa1, Arhgap10, Arhgap30, Ccar1, Ccr9, Ddit4, Dnaja1, Dnajb9, Dusp28, Fkbp4, Fosl2, Hspa1b, Hspa8, Map4, Nab2, Noc3l, Nudt21, St13, Tasor, Tnfsf9, Tsc22d3, Ube2b, Ucp2, Xrn1 (PMID 17998272)
- Abcc1, Abcd2, Atp2a2, Il12a, Il1rn, Il6, Lrrc17, Nfkbia, Phka2, Pkia, Rasgrp1, Uba7, USP9 (PMID 22185406)
- Cavin2, Dennd2b, Fam107a, Pfkfb3, Prag1, Ror1, Slc35d1, Tgm2, Tns1 (PMID 23946490)
- Gjb1, Krt8, Lias, Mucl1, Mup2, Mup5, Serinc3, Tafa5, Zfp459 (PMID 21621594)
- Abcb11, Ppara, Slc10a1, Slc10a2, Slco1b2, Ugt1a6a, Ugt2b34, Ugt2b35 (PMID 29222744)
- Adipoq, Cebpa, Fabp4, Fasn, Pparg (PMID 22956630)
- Cyp3a11, Cyp3a13, Cyp3a16, Cyp3a25, Cyp3a44 (PMID 14570766)
- Hsd11b1, Kcnk1, Scnn1a, Scnn1b, Wnk4 (PMID 19344079)
- Ifng, Il12b, Il13, Il4, Il5 (PMID 22842586)
- Acaca, Acacb, Agpat3, Dgat2 (PMID 31053639)
- Agtr1a, Bax, Igf1, Nr3c1 (PMID 23935943)
- Ckm, Klf15, Myf5, Myh8 (PMID 22936724)
- Aldh1a7, Aldh1b1, Aldh8a1 (PMID 17998271)
- Gstm2, Gstm3, Mgst1 (PMID 18723825)
- Akt1, Pik3ca (PMID 30878453)
- Cyp17a1, Mcm2 (PMID 20462044)
- Cyp2b10, Cyp4a14 (PMID 17627975)
- Fas, Fasl (PMID 12513834)
- Fbxo32, Trim63 (PMID 19032942)
- Hsd11b2, Il13ra2 (PMID 29624291)
- Lcn2, Lpin1 (PMID 23493372)
- Mir150, Mir205 (PMID 22110677)
- Mstn, Smyd3 (PMID 23752591)
- Myh7, Myl2 (PMID 19596060)
- Ahr (PMID 18086832)
- Aldh1a2 (PMID 34464682)
- Amy1 (PMID 2431276)
- Angptl4 (PMID 19628874)
- Apoc3 (PMID 11162775)
- Bad (PMID 16644695)
- Bmp8a (PMID 21277400)
- Ctsl (PMID 29962435)
- Cxcl2 (PMID 25900201)
- Cyp24a1 (PMID 15630458)
- Cyp2b9 (PMID 7771797)
- Fgf21 (PMID 28088388)
- Fshb (PMID 16675544)
- G6pc2 (PMID 27653037)
- Gpr83 (PMID 15893650)
- Hdac7 (PMID 29902490)
- Hsd17b4 (PMID 29901742)
- Lox (PMID 10926554)
- Mgmt (PMID 20308330)
- Mt3 (PMID 8917669)
- Nphs1 (PMID 16820792)
- Rasd1 (PMID 9452419)
- Retn (PMID 15809511)
- Serpina6 (PMID 10509797)
- Serpinf1 (PMID 15051476)
- Sgk1 (PMID 15793248)
- Slc30a2 (PMID 20133611)
- Sult2a1 (PMID 15541768)
- Tat (PMID 16267830)
- Ugt1a9 (PMID 19144771)
- Vdr (PMID 10694374)

Dexamethasone results in decreased expression of mRNA:
- Aars1, Acox2, Adamts16, Adamts4, Adcy7, Adgra3, Aldh18a1, Aldh1l2, Aldh3a1, Angptl4, Ankrd1, Apol9a, Apol9b, Aqp1, Aqp5, Arhgap22, Arhgef2, Arl4c, Arpp21, Artn, Asns, Atf3, Atf4, Atf5, B3gnt9, Bcat1, Bhlhe40, Bicc1, Capn6, Ca3, Cbr1, Ccl7, Ccn4, Cdhr1, Cdon, Cdsn, Ch25h, Chac1, Clip4, Col8a1, Cotl1, Csf1, Ctsz, Cx3cl1, Cxcl1, Cxcl12, Dcn, Ddit3, Dpysl3, Dusp4, Dynap, Dynll1, E2f2, Ednra, Egr3, Eps8, Esd, Ets2, Fads6, Fam114a1, Fam13c, Fam167a, Fam20a, Fgf21, Fus, Fxyd6, G0s2, Gask1b, Gdf15, Gdnf, Gja5, Gjb3, Gper1, Grem1, Gulp1, Gxylt2, H2bc21, Has2, Hbegf, Hes1, Hopx, Id2, Ier3, Ifi202b, Ifitm1, Igf1, Igfbp4, Il33, Inhba, Insc, Insig1, Irf1, Irgm1, Islr, Itga11, Krt14, Lamb3, Lars1, Lhfpl2, Lmcd1, Lrig1, Lrrc1, Lum, Mcc, Med23, Mfap3l, Mgll, Mmd, Mthfd2, Myl2, Nav1, Ndufb9, Nr2f1, Nupr1, Olfml3, Pdgfrb, Pdzrn3, Pea15a, Pfn2, Phf10, Phgdh, Phldb2, Pi16, Piezo2, Plscr4, Plxdc1, Pmepa1, Prss46, Pstpip1, Pxdn, Pxylp1, Rab38, Rad54b, Ranbp3l, Rapgef6, Rasa1, Rbms3, Rbp1, Rdh5, Rerg, Rflnb, Rgma, Rhobtb2, Rhox10, S100a11, Sars1, Scml4, Sdc2, Sema7a, Serpinb9g (PMID 22733784)
- Sfr1, Shmt2, Slc1a3, Slc1a4, Slc20a1, Slc2a6, Slc30a1, Slc40a1, Slc5a5, Slc7a5, Slit2, Smg6, Snx3, Sox11, Sox9, Spon2, Spp1, Sprr2k, Stxbp4, Tas1r2, Tceal1, Tdrkh, Tgif1, Thbs1, Timp1, Timp3, Tmem158, Tmem86a, Tnc, Tpm1, Traf4, Trib3, Tril, Ttll5, Vegfa, Wfs1, Zbtb7c, Zfp36l1, Zic4 (PMID 22733784)
- Alyref, Bcl6, Btg1, Casp2, Casp3, Casp6, Casp8ap2, Ccl25, Ccna2, Ccnd3, Ccne1, Ccr9, Cct8, Cd2, Cd24a, Cd27, Cd28, Cd3d, Cd3e, Cd3g, Cd4, Cd5, Cd6, Cd69, Cd8a, Cd8b1, Cdk2, Cdk4, Cdkn2d, Creb1, Csk, Cxcr4, Dntt, Dusp2, Egr1, Egr2, Fas, G3bp1, Gata3, Gfi1, Gzma, Icam2, Ifngr1, Il16, Irag2, Itk, Klf13, Lat, Lck, Lef1, Ly6d, Map4k1, Mapk1, Mcm5, Mif, Nfatc3, Pcna, Pkn2, Ptcra, Ptprc, Rad51, Rag1, Rb1, Rrm1, Satb1, Sit1, Sla, Socs1, Stat5a, Stat5b, Stk4, Tcf7, Thy1, Traf6, Tubb2b, Ube2h, Was, Xrcc6, Zap70 (PMID 21041162)
- Atp6v1h, Cox7b2, Icam1, Il1a, Lrrn1, Ncapg, Prkg2, Ptbp2, Rasgrp3, Tnp1, Traf1, Ube2d2a, Vcam1 (PMID 22185406)
- Mir106a, Mir15a, Mir17, Mir181a-1, Mir181d, Mir20a, Mir20b, Mir26b (PMID 22110677)
- Aadac, Ces1c, Ces1d, Ces1e, Ces1f, Ces1g, Ces3a (PMID 22429928)
- Ackr3, Bambi, Cfd, Cirbp, Cyp51, Ppp2r5a (PMID 17998272)
- Fam20c, Igsf9, Ikbke, Mex3a, Mllt11, Rgs16 (PMID 27645313)
- Acan, Col2a1, Smad2, Smad3, Tgfbr1 (PMID 29329878)
- Arhgap45, Cbll1, Gbp2b, Srsf7, Tex261 (PMID 21621594)
- Cth, Fgf15, Nos2, Nr3c1 (PMID 29222744)
- Slco1a1, Slco1b2, Slco2a1, Slco2b1 (PMID 15919853)
- Akt2, Gsk3b, Mapk3 (PMID 20462044)
- Bglap, Runx2 (PMID 31709877)
- Casp9, Tfap4 (PMID 15944155)
- Cat, Nqo1 (PMID 17180084)
- Dlk1, Mafa (PMID 25851902)
- Fbln5, Fbn1 (PMID 25056791)
- Il18, Tbx21 (PMID 25900201)
- Irs1, Slc2a4 (PMID 18812026)
- Mmp9, Tgfb1 (PMID 23210436)
- Pigf, Vegfc (PMID 25912570)
- Adrb3 (PMID 10725275)
- Bcl2 (PMID 16644695)
- Crabp2 (PMID 20228061)
- Cyp26a1 (PMID 34464682)
- Fabp5 (PMID 35589016)
- Kit (PMID 10335920)
- Lhb (PMID 16675544)
- Mgst3 (PMID 18723825)
- Mmp13 (PMID 19997594)
- Nfe2l2 (PMID 17627975)
- Nos3 (PMID 15050533)
- Pck1 (PMID 9518257)
- Pla2g4a (PMID 10874129)
- Pparg (PMID 16889531)
- Sp7 (PMID 39986363)
- Srebf1 (PMID 31053639)
- Star (PMID 14630719)
- Tnfrsf11b (PMID 24116280)
- Ugt1a1 (PMID 19144771)

Dexamethasone results in decreased expression of protein:
- Acadl, Acadm, Aco2, Adss1, Ak1, Akr1b1, Aldoa, Atp2a1, Atp5f1a, Atp5f1b, Ca3, Ckmt2, Cryab, Cs, Cycs, Dld, Eef1a2, Eno1, Eno2, Eno3, Etfa, fh, Gapdh, Gatd3a, Got1, Got2, Gpi1, Gstm1, Hspa8, Ldb3, Ldha, Ldhb, Mb, Mdh1, Mdh2, Myl1, Nme2, Park7, Pebp1, Pfkm, Pgam2, Pgk1, Pgm1, Pkm, Ppia, Pvalb, Pygm, Sod1, Srl, Tnnc2, Tpi1, Tpm1, Tpm2 (PMID 33567340)
- Cxcl15, Ifng, Il5, Tnf (PMID 12504806)
- Mmp9, Tgfb1, Vegfa (PMID 23210436)
- Ccl3, Cxcl9 (PMID 21880982)
- Ccnd1, Sp7 (PMID 39986363)
- Myod1, Pcna (PMID 34464682)
- Runx2, Tnfrsf11b (PMID 30878453)
- Akt1 (PMID 28292967)
- Bcl2 (PMID 16644695)
- Bglap (PMID 31709877)
- Ckm (PMID 22936724)
- Col2a1 (PMID 29329878)
- Ctnnb1 (PMID 20578217)
- Fgf15 (PMID 29222744)
- Il13 (PMID 19056934)
- Il17a (PMID 19997594)
- Il4 (PMID 7988651)
- Kit (PMID 10335920)
- Micu1 (PMID 37337224)
- Nos1 (PMID 18030227)
- Nos2 (PMID 15106802)
- Nos3 (PMID 30940551)
- Nr3c1 (PMID 25912570)
- Pla2g4a (PMID 10874129)
- Rela (PMID 17884039)
- Spp1 (PMID 24116280)

Dexamethasone results in increased expression of protein:
- Ifng, Il13, Il4, Il6, Tac1 (PMID 22842586)
- Foxo1, Foxo3, Pik3r1 (PMID 22733784)
- Ace, Agtr1a (PMID 30940551)
- Bax, Tnfrsf11b (PMID 30878453)
- Cfd, Lpl (PMID 26018136)
- Cyp1b1, Rara (PMID 34464682)
- Etfb, Prdx1 (PMID 33567340)
- Fbxo32, Trim63 (PMID 31706954)
- G6pc2, Slc37a4 (PMID 27300767)
- Mstn, Smyd3 (PMID 23752591)
- Adipoq (PMID 37142754)
- Agt (PMID 7843740)
- Ahr (PMID 18086832)
- Bcl2l11 (PMID 14996839)
- Bmp8a (PMID 21277400)
- Cd36 (PMID 35589016)
- Cdkn1a (PMID 18395440)
- Cps1 (PMID 12198645)
- Fabp4 (PMID 25068083)
- Fgf21 (PMID 28088388)
- Gpt (PMID 25900201)
- Hmox1 (PMID 28940008)
- Ins1 (PMID 23493372)
- Pnpla2 (PMID 28292967)
- Ppara (PMID 29222744)
- Pparg (PMID 31709877)
- Ptgs2 (PMID 18650268)
- Sgk1 (PMID 15793248)
- Trp53 (PMID 39986363)
- Tsc22d3 (PMID 20671745)

Dexamethasone affects the expression of mRNA:
- Bmp4, Col2a1, Col9a1, Mmp2, Smad3 (PMID 21277400)
- Abra, Lpl, Ntn5, Pvalb (PMID 22733784)
- Cyp24a1, Cyp27b1 (PMID 10694374)
- Bmal1 (PMID 29040059)
- Eln (PMID 25056791)
- Per2 (PMID 18787022)

Dexamethasone results in increased activity of protein:
- Casp3, Casp8, Casp9 (PMID 11399061)
- Cat (PMID 10590836)
- Cda (PMID 6882797)
- CYP3A4 (PMID 20361990)
- Mgmt (PMID 20308330)
- Nr1i2 (PMID 23899473)
- Nr3c1 (PMID 12871829)
- Tat (PMID 14694204)

Dexamethasone results in decreased activity of protein:
- Cat, Nqo1 (PMID 17180084)
- Mapk1, Mapk3 (PMID 11751517)
- Cth (PMID 29222744)
- Hsf1 (PMID 14673132)
- Mmp2 (PMID 15990687)
- Nr1i3 (PMID 23899473)
- Pla2g4a (PMID 10874129)

Dexamethasone results in decreased phosphorylation of protein:
- Akt1, Rps6kb1 (PMID 22733784)
- Mapk1, Mapk3 (PMID 34464682)
- Bad (PMID 16644695)
- Eif4ebp1 (PMID 22936724)
- Plcg1 (PMID 8648096)

Dexamethasone results in increased expression of:
- Cblb, Ddit4, Pid1, Pik3r1, Sesn1, Sorbs1 (PMID 22733784)
- Ddit3 (PMID 24691439)

Dexamethasone results in increased phosphorylation of protein:
- Lipe, Plin1 (PMID 28292967)
- Bad (PMID 30878453)
- Eif2s1 (PMID 33567340)
- Pdk1 (PMID 21655274)

Dexamethasone results in increased expression of mRNA alternative form:
- Bcl2l11 (PMID 17953376)
- Cpe (PMID 25426952)
- Mlxipl (PMID 31053639)
- Pparg (PMID 16814746)

Dexamethasone results in increased cleavage of protein:
- Casp3 (PMID 28940008)
- Casp9 (PMID 38336255)
- Parp1 (PMID 16644695)

Dexamethasone results in decreased secretion of protein:
- Il12b, Lcn2 (PMID 28003376)
- Cxcl15 (PMID 14694204)

Dexamethasone affects the activity of protein:
- Cyp24a1, Cyp27b1 (PMID 10694374)

Dexamethasone results in decreased expression of:
- Ptger2, Ptgs2 (PMID 20578217)

Dexamethasone results in decreased stability of protein:
- Cdkn1a (PMID 28940008)

Dexamethasone results in increased secretion of protein:
- Ins1 (PMID 28292967)

Dexamethasone affects the expression of protein:
- Nfe2l2 (PMID 28940008)

Dexamethasone affects the localization of protein:
- Nr3c1 (PMID 15684043)

Dexamethasone binds to protein:
- Nr3c1 (PMID 15187150)

Dexamethasone results in increased degradation of protein:
- Nr3c1 (PMID 21569845)

Dexamethasone results in increased sumoylation of protein:
- Tsc22d3 (PMID 20671745)

Interactions in context:
- [Dexamethasone co-treated with Rosiglitazone co-treated with 1-Methyl-3-isobutylxanthine co-treated with INS1 protein] results in increased expression of ABCA1 mRNA (PMID 16054899)
- [Dexamethasone co-treated with Ibuprofen] results in increased expression of ABCB11 mRNA (PMID 29222744)
- Dexamethasone inhibits the reaction [Lipopolysaccharides results in increased expression of ABCC1 mRNA] (PMID 22185406)
- Dexamethasone inhibits the reaction [Lipopolysaccharides results in decreased expression of ABCD2 mRNA] (PMID 22185406)
- [15-deoxy-delta(12,14)-prostaglandin J2 co-treated with Dexamethasone co-treated with 1-Methyl-3-isobutylxanthine co-treated with INS1 protein] results in increased expression of ACAA2 mRNA (PMID 34323617)
- [1-Methyl-3-isobutylxanthine co-treated with Dexamethasone co-treated with INS1 protein] results in increased expression of ACAA2 mRNA (PMID 23428407)
- [Roscovitine co-treated with Dexamethasone co-treated with 1-Methyl-3-isobutylxanthine co-treated with INS1 protein] results in increased expression of ACAA2 mRNA (PMID 34323617)
- [Rosiglitazone co-treated with Dexamethasone co-treated with 1-Methyl-3-isobutylxanthine co-treated with INS1 protein] results in increased expression of ACAA2 mRNA (PMID 34323617)
- [1-Methyl-3-isobutylxanthine co-treated with Dexamethasone co-treated with INS1 protein] results in decreased phosphorylation of ACACA protein (PMID 25559859)
- [1-Methyl-3-isobutylxanthine co-treated with Dexamethasone co-treated with INS1 protein] results in increased expression of ACACA mRNA (PMID 23428407)
- [1-Methyl-3-isobutylxanthine co-treated with Dexamethasone co-treated with INS1 protein] results in increased expression of ACACA protein (PMID 31199990)
- [1-Methyl-3-isobutylxanthine co-treated with Dexamethasone co-treated with INS protein] results in increased expression of ACACA mRNA (PMID 30721698)
- [Acrylamide co-treated with 1-Methyl-3-isobutylxanthine co-treated with Dexamethasone co-treated with INS1 protein] results in decreased phosphorylation of ACACA protein (PMID 30409764)
- ANGPTL4 gene mutant form inhibits the reaction [Dexamethasone results in decreased expression of ACACA mRNA] (PMID 31053639)
- [Dexamethasone co-treated with 1-Methyl-3-isobutylxanthine co-treated with INS1 protein co-treated with Quercetin] results in increased phosphorylation of ACACA protein (PMID 18586010)
- [INS1 protein co-treated with Dexamethasone co-treated with 1-Methyl-3-isobutylxanthine] results in increased phosphorylation of ACACA protein (PMID 30446312)
- Ivermectin inhibits the reaction [[1-Methyl-3-isobutylxanthine co-treated with Dexamethasone co-treated with INS1 protein] results in increased expression of ACACA protein] (PMID 31199990)
- pentagalloylglucose inhibits the reaction [[1-Methyl-3-isobutylxanthine co-treated with Dexamethasone co-treated with INS protein] results in increased expression of ACACA mRNA] (PMID 30721698)
- rotenoisin A promotes the reaction [[INS1 protein co-treated with Dexamethasone co-treated with 1-Methyl-3-isobutylxanthine] results in increased phosphorylation of ACACA protein] (PMID 30446312)
- Silybin inhibits the reaction [[1-Methyl-3-isobutylxanthine co-treated with Dexamethasone co-treated with INS1 protein] results in decreased phosphorylation of ACACA protein] (PMID 25559859)
- thermozymocidin inhibits the reaction [Dexamethasone results in increased expression of ACACA mRNA] (PMID 31053639)
- ANGPTL4 gene mutant form inhibits the reaction [Dexamethasone results in decreased expression of ACACB mRNA] (PMID 31053639)
- [bisphenol A co-treated with 1-Methyl-3-isobutylxanthine co-treated with Dexamethasone co-treated with INS protein] results in increased expression of ACACB mRNA (PMID 30665118)
- [bisphenol A metabolite co-treated with 1-Methyl-3-isobutylxanthine co-treated with Dexamethasone co-treated with INS protein] results in increased expression of ACACB mRNA (PMID 30665118)
- [1-Methyl-3-isobutylxanthine co-treated with Dexamethasone co-treated with INS1 protein] results in increased expression of ACADM mRNA (PMID 23428407)
- [1-Methyl-3-isobutylxanthine co-treated with Dexamethasone co-treated with INS protein] results in increased expression of ACADM mRNA (PMID 24848799)
- [1-Methyl-3-isobutylxanthine co-treated with Dexamethasone co-treated with INS1 protein] results in increased expression of ACADVL mRNA (PMID 23428407)
- diisononyl phthalate promotes the reaction [Dexamethasone results in increased expression of ACE protein] (PMID 30940551)
- Enalapril inhibits the reaction [Dexamethasone results in increased expression of ACE protein] (PMID 30940551)
- Enalapril inhibits the reaction [diisononyl phthalate promotes the reaction [Dexamethasone results in increased expression of ACE protein]] (PMID 30940551)
- [1-Methyl-3-isobutylxanthine co-treated with Dexamethasone co-treated with INS1 protein] results in increased expression of ACO2 mRNA (PMID 23428407)
- [1-Methyl-3-isobutylxanthine co-treated with Dexamethasone co-treated with INS protein] results in increased expression of ACO2 mRNA (PMID 24848799)
- [1-Methyl-3-isobutylxanthine co-treated with Dexamethasone co-treated with INS1 protein] results in increased expression of ACOX1 mRNA (PMID 23428407)
- [Dexamethasone co-treated with Ibuprofen] results in increased expression of ACOX1 mRNA (PMID 29222744)
- [1-Methyl-3-isobutylxanthine co-treated with Dexamethasone co-treated with INS1 protein] results in increased expression of ACSL1 mRNA (PMID 23428407)
- [Dexamethasone co-treated with Rosiglitazone co-treated with 1-Methyl-3-isobutylxanthine co-treated with INS1 protein] results in increased expression of ACSL1 mRNA (PMID 16054899)
- EGF protein inhibits the reaction [[Dexamethasone co-treated with Rosiglitazone co-treated with 1-Methyl-3-isobutylxanthine co-treated with INS1 protein] results in increased expression of ACSL1 mRNA] (PMID 16054899)
- Tetrachlorodibenzodioxin inhibits the reaction [[Dexamethasone co-treated with Rosiglitazone co-treated with 1-Methyl-3-isobutylxanthine co-treated with INS1 protein] results in increased expression of ACSL1 mRNA] (PMID 16054899)
- [Dexamethasone co-treated with Rosiglitazone co-treated with 1-Methyl-3-isobutylxanthine co-treated with INS1 protein] results in increased expression of ACSL4 mRNA (PMID 16054899)
- [Dexamethasone co-treated with Rosiglitazone co-treated with 1-Methyl-3-isobutylxanthine co-treated with INS1 protein] results in decreased expression of ACTA2 mRNA (PMID 16054899)
- Dexamethasone inhibits the reaction [Bleomycin results in increased expression of ACTA2 mRNA] (PMID 28694203)
- Dexamethasone inhibits the reaction [Bleomycin results in increased expression of and results in increased phosphorylation of ACTA2 protein] (PMID 28694203)
- [INS1 protein co-treated with Dexamethasone co-treated with 1-Methyl-3-isobutylxanthine] inhibits the reaction [TGFB1 protein results in increased expression of ACTA2 protein] (PMID 27396813)
- Tetrachlorodibenzodioxin promotes the reaction [[Dexamethasone co-treated with Rosiglitazone co-treated with 1-Methyl-3-isobutylxanthine co-treated with INS1 protein] results in decreased expression of ACTA2 mRNA] (PMID 16054899)
- [Dexamethasone co-treated with Rosiglitazone co-treated with 1-Methyl-3-isobutylxanthine co-treated with INS1 protein] results in decreased expression of ACTB mRNA (PMID 16054899)
- Tetrachlorodibenzodioxin promotes the reaction [[Dexamethasone co-treated with Rosiglitazone co-treated with 1-Methyl-3-isobutylxanthine co-treated with INS1 protein] results in decreased expression of ACTB mRNA] (PMID 16054899)
- [Dexamethasone co-treated with Rosiglitazone co-treated with 1-Methyl-3-isobutylxanthine co-treated with INS1 protein] results in decreased expression of ACTC1 mRNA (PMID 16054899)
- Tetrachlorodibenzodioxin promotes the reaction [[Dexamethasone co-treated with Rosiglitazone co-treated with 1-Methyl-3-isobutylxanthine co-treated with INS1 protein] results in decreased expression of ACTC1 mRNA] (PMID 16054899)
- [Dexamethasone co-treated with Rosiglitazone co-treated with 1-Methyl-3-isobutylxanthine co-treated with INS1 protein] results in decreased expression of ACTG2 mRNA (PMID 16054899)
- [Dexamethasone co-treated with Rosiglitazone co-treated with 1-Methyl-3-isobutylxanthine co-treated with INS1 protein] results in increased expression of ADAM12 mRNA (PMID 16054899)
- [Dexamethasone co-treated with Rosiglitazone co-treated with 1-Methyl-3-isobutylxanthine co-treated with INS1 protein] results in increased expression of ADAMTS1 mRNA (PMID 16054899)
- [licarin A affects the susceptibility to [INS protein co-treated with 1-Methyl-3-isobutylxanthine co-treated with Dexamethasone]] which results in increased expression of ADCY3 mRNA (PMID 29288687)
- [Rosiglitazone affects the susceptibility to [INS protein co-treated with 1-Methyl-3-isobutylxanthine co-treated with Dexamethasone]] which results in increased expression of ADCY3 mRNA (PMID 29288687)
- [licarin A affects the susceptibility to [INS protein co-treated with 1-Methyl-3-isobutylxanthine co-treated with Dexamethasone]] which results in increased expression of ADCY6 mRNA (PMID 29288687)
- [licarin A affects the susceptibility to [INS protein co-treated with 1-Methyl-3-isobutylxanthine co-treated with Dexamethasone]] which results in increased expression of ADCY8 mRNA (PMID 29288687)
- [15-deoxy-delta(12,14)-prostaglandin J2 co-treated with Dexamethasone co-treated with 1-Methyl-3-isobutylxanthine co-treated with INS1 protein] results in increased expression of ADIPOQ mRNA (PMID 34323617)
- [1-Methyl-3-isobutylxanthine co-treated with Dexamethasone co-treated with INS1 protein] results in increased expression of ADIPOQ mRNA (PMID 23428407, 23503329)
- [1-Methyl-3-isobutylxanthine co-treated with Dexamethasone co-treated with INS protein co-treated with Indomethacin] results in increased expression of ADIPOQ mRNA (PMID 30055130)
- [1-Methyl-3-isobutylxanthine co-treated with Dexamethasone co-treated with INS protein co-treated with Indomethacin] results in increased expression of ADIPOQ protein (PMID 30055130)
- 2,2',4,4',5-brominated diphenyl ether promotes the reaction [[Dexamethasone co-treated with 1-Methyl-3-isobutylxanthine co-treated with INS protein] results in increased expression of ADIPOQ mRNA] (PMID 30903904)
- [2-ethylhexyldiphenylphosphate co-treated with Dexamethasone co-treated with 1-Methyl-3-isobutylxanthine co-treated with INS1 protein] results in increased expression of ADIPOQ mRNA (PMID 36764644)
- bisphenol A inhibits the reaction [[INS protein co-treated with Dexamethasone co-treated with 1-Methyl-3-isobutylxanthine] results in increased expression of ADIPOQ mRNA] (PMID 22197818)
- boric acid inhibits the reaction [[Dexamethasone co-treated with 1-Methyl-3-isobutylxanthine co-treated with INS protein] results in increased expression of ADIPOQ mRNA] (PMID 28285642)
- boric acid inhibits the reaction [[Dexamethasone co-treated with 1-Methyl-3-isobutylxanthine co-treated with INS protein] results in increased expression of and results in increased secretion of ADIPOQ protein] (PMID 28285642)
- butylbenzyl phthalate promotes the reaction [[INS protein co-treated with Dexamethasone co-treated with 1-Methyl-3-isobutylxanthine] results in increased expression of ADIPOQ mRNA] (PMID 28595985)
- butylparaben promotes the reaction [Dexamethasone results in increased expression of ADIPOQ mRNA] (PMID 22956630)
- Curcumin inhibits the reaction [butylbenzyl phthalate promotes the reaction [[INS protein co-treated with Dexamethasone co-treated with 1-Methyl-3-isobutylxanthine] results in increased expression of ADIPOQ mRNA]] (PMID 28595985)
- Curcumin inhibits the reaction [[INS protein co-treated with Dexamethasone co-treated with 1-Methyl-3-isobutylxanthine] results in increased expression of ADIPOQ mRNA] (PMID 28595985)
- [Dexamethasone co-treated with 1-Methyl-3-isobutylxanthine co-treated with INS1 protein] results in increased expression of ADIPOQ mRNA (PMID 23152186)
- [Dexamethasone co-treated with 1-Methyl-3-isobutylxanthine co-treated with INS protein] results in increased expression of ADIPOQ mRNA (PMID 28031460, 28285642, 30903904)
- [Dexamethasone co-treated with 1-Methyl-3-isobutylxanthine co-treated with INS protein] results in increased expression of and results in increased secretion of ADIPOQ protein (PMID 28285642)
- [Dexamethasone co-treated with Rosiglitazone co-treated with 1-Methyl-3-isobutylxanthine co-treated with INS1 protein] results in increased expression of ADIPOQ mRNA (PMID 16054899)
- dibutyldichlorotin inhibits the reaction [Dexamethasone results in increased expression of ADIPOQ protein] (PMID 37142754)
- Diethylhexyl Phthalate promotes the reaction [[INS protein co-treated with Dexamethasone co-treated with 1-Methyl-3-isobutylxanthine] results in increased expression of ADIPOQ mRNA] (PMID 22197818)
- Ethanol inhibits the reaction [[INS protein co-treated with 1-Methyl-3-isobutylxanthine co-treated with Dexamethasone] results in increased secretion of ADIPOQ protein] (PMID 32171850)
- GHRL protein inhibits the reaction [[INS protein co-treated with 1-Methyl-3-isobutylxanthine co-treated with Dexamethasone] results in increased secretion of ADIPOQ protein] (PMID 32171850)
- hispidulin inhibits the reaction [[1-Methyl-3-isobutylxanthine co-treated with Dexamethasone co-treated with INS protein co-treated with Indomethacin] results in increased expression of ADIPOQ mRNA] (PMID 30055130)
- hispidulin inhibits the reaction [[1-Methyl-3-isobutylxanthine co-treated with Dexamethasone co-treated with INS protein co-treated with Indomethacin] results in increased expression of ADIPOQ protein] (PMID 30055130)
- [INS protein co-treated with 1-Methyl-3-isobutylxanthine co-treated with Dexamethasone] results in increased secretion of ADIPOQ protein (PMID 32171850)
- [INS protein co-treated with Dexamethasone co-treated with 1-Methyl-3-isobutylxanthine] results in increased expression of ADIPOQ mRNA (PMID 22197818, 28595985)
- Palmitic Acid inhibits the reaction [[sodium arsenite co-treated with 1-Methyl-3-isobutylxanthine co-treated with Dexamethasone co-treated with INS1 protein] results in decreased secretion of ADIPOQ protein] (PMID 34968464)
- [quinoxyfen co-treated with Dexamethasone co-treated with 1-Methyl-3-isobutylxanthine co-treated with INS1 protein] results in increased secretion of ADIPOQ protein (PMID 34323617)
- [Roscovitine co-treated with Dexamethasone co-treated with 1-Methyl-3-isobutylxanthine co-treated with INS1 protein] results in increased expression of ADIPOQ mRNA (PMID 34323617)
- [Rosiglitazone co-treated with 1-Methyl-3-isobutylxanthine co-treated with Dexamethasone co-treated with INS1 protein] results in increased expression of ADIPOQ mRNA (PMID 23086663)
- [Rosiglitazone co-treated with Dexamethasone co-treated with 1-Methyl-3-isobutylxanthine co-treated with INS1 protein] results in increased expression of ADIPOQ mRNA (PMID 34323617)
- [Rosiglitazone co-treated with Dexamethasone co-treated with 1-Methyl-3-isobutylxanthine co-treated with INS1 protein] results in increased secretion of ADIPOQ protein (PMID 34323617)
- Rosiglitazone promotes the reaction [[INS protein co-treated with Dexamethasone co-treated with 1-Methyl-3-isobutylxanthine] results in increased expression of ADIPOQ mRNA] (PMID 28595985)
- [sodium arsenite co-treated with 1-Methyl-3-isobutylxanthine co-treated with Dexamethasone co-treated with INS1 protein] results in decreased expression of ADIPOQ mRNA (PMID 34968464)
- [sodium arsenite co-treated with 1-Methyl-3-isobutylxanthine co-treated with Dexamethasone co-treated with INS1 protein] results in decreased expression of and results in decreased secretion of ADIPOQ protein (PMID 34968464)
- [sodium arsenite co-treated with Palmitic Acid co-treated with 1-Methyl-3-isobutylxanthine co-treated with Dexamethasone co-treated with INS1 protein] results in decreased expression of ADIPOQ mRNA (PMID 34968464)
- [sodium arsenite co-treated with Palmitic Acid co-treated with 1-Methyl-3-isobutylxanthine co-treated with Dexamethasone co-treated with INS1 protein] results in decreased expression of ADIPOQ protein (PMID 34968464)
- sodium arsenite inhibits the reaction [[Dexamethasone co-treated with 1-Methyl-3-isobutylxanthine co-treated with INS1 protein] results in increased expression of ADIPOQ mRNA] (PMID 23152186)
